3-Hydroxybenzoate (cpd00456) in ModelSEED biochemistry

formula C7H5O3, charge -1, mass 137.0; SMILES O=C([O-])c1cccc(O)c1; InChIKey IJFXRHURBJZNAO-UHFFFAOYSA-M

Synonyms: 3-Hydroxybenzoic acid; 3-hydroxybenzoic acid; m-hydroxybenzoate; m-Hydroxybenzoic acid

KEGG C00587; MetaCyc 3-HYDROXYBENZOATE; ChEBI 16193

Formed in:
- Benzoate => 3-Hydroxybenzoate (rxn01040)
- H+ + 4-Hydroxyphthalate <=> CO2 + 3-Hydroxybenzoate (rxn03676, EC 4.1.1.55)
- H2O + NADP + 3-Hydroxybenzaldehyde <=> NADPH + 2 H+ + 3-Hydroxybenzoate (rxn07481, EC 1.2.1.7)
- H2O + NAD + 3-Hydroxybenzaldehyde <=> NADH + 2 H+ + 3-Hydroxybenzoate (rxn07482, EC 1.2.1.28, 1.2.1.64)
- 3-Hydroxybenzoate [inside] <=> 3-Hydroxybenzoate [outside] (rxn32474)
- Chorismate => Pyruvate + 3-Hydroxybenzoate (rxn40351, EC 4.1.3.45)
- H2O + 3-Hydroxybenzoyl-CoA => CoA + H+ + 3-Hydroxybenzoate (rxn40518, EC 3.1.2.-)
- H+ + 3-methoxybenzoate + a [Co(I) methoxylated-aromatic-compound-specific corrinoid protein] <=> 3-Hydroxybenzoate + a [methyl-Co(III) methoxylated-aromatic-compound-specific corrinoid protein] (rxn57549)
Consumed in:
- NADPH + O2 + H+ + 3-Hydroxybenzoate => H2O + NADP + Protocatechuate (rxn01189, EC 1.14.13.23)
- NADH + O2 + H+ + 3-Hydroxybenzoate => H2O + NAD + Gentisate (rxn01884, EC 1.14.13.24)
- O2 + 3-Hydroxybenzoate + AH2 <=> H2O + 2,3-Dihydroxybenzoate + A (rxn06014, EC 1.14.99.23)
- ATP + CoA + 3-Hydroxybenzoate <=> PPi + AMP + 3-Hydroxybenzoyl-CoA (rxn16432, EC 6.2.1.37)
- O2 + 3-Hydroxybenzoate + Donor-H2 <=> H2O + 2,3-Dihydroxybenzoate + Acceptor (rxn17755, EC 1.14.99.23)
- H+ + Cl- + 3-Hydroxybenzoate => H2O + 3-chlorobenzoate (rxn20921)
- O2 + 2 H+ + 3-Hydroxybenzoate + Donor-H2 <=> H2O + 2,3-Dihydroxybenzoate + Sulfur-Acceptors (rxn48889)
- ATP + NADPH + H+ + 3-Hydroxybenzoate <=> NADP + PPi + AMP + 3-Hydroxybenzaldehyde (rxn56618)